LexA regulon
Chromohalobacter salexigens DSM 3043, RegPrecise 3

Biological process: SOS response
Effector: DNA damage
Regulator family: LexA
Regulator locus tag: Csal_2070
Regulog: LexA - Oceanospirillales/Alteromonadales
Regulator type: Transcription factor
Regulation mode: repressor
Size: 6 genes in 4 operons
Method: comparative genomics reconstruction; positions are relative to the first gene's start codon

Regulated operons:
- recA-recX. Site: TACTGGCTAGTCATACAGTA at -90 (score 5). Genes: recA (Csal_0623): Recombinase A; recX (Csal_0624): Regulatory protein RecX.
- recN. Site: TACTGTATAAACACACAGAG at -52 (score 5.7). Genes: recN (Csal_3096): DNA repair protein RecN.
- lexA-dinB. Site: TACTGTATACTTGAACACGT at -40 (score 4.8). Genes: lexA (Csal_2070): SOS-response repressor and protease LexA (EC 3.4.21.88); dinB (Csal_2071): DNA polymerase IV (EC 2.7.7.7).
- PF04055. Site: TACTGGCTATAAATACAGTA at -34 (score 5.6). Genes: PF04055 (Csal_1500): DNA repair photolyase.
